nuclear receptor subfamily 2 group A
KEGG ortholog K07295
Symbol: NR2AN, dsf

Functional classification
KEGG Orthology (KO) > Brite Hierarchies > Protein families: genetic information processing > Transcription factors
KEGG Orthology (KO) > Brite Hierarchies > Protein families: signaling and cellular processes > Nuclear receptors
Transcription factors > Eukaryotic type > Zinc finger > Cys4 hepatocyte nuclear factor 4-like
Nuclear receptors > 2. Hepatocyte nuclear factor 4 like > 2A. Hepatocyte nuclear factor 4 receptor

Genes in model organisms
Drosophila melanogaster (fruit fly): dsf
Caenorhabditis elegans (nematode): nhr-64, fax-1, nhr-69

References
Robinson-Rechavi M et al. Explosive lineage-specific expansion of the orphan nuclear receptor HNF4 in nematodes. J Mol Evol 60:577-86 (2005) PMID:15983867
